Lipid (ester bond) hydrolysis; Reduction: reactions of human microbiome metabolites

Source: MiMeDB, the Microbial Metabolites Database

Reactions (main precursor => main product)
TG(10:0/10:0/10:0) => Decanoate (N-C10:0); enzyme: Triacylglycerol lipase 4; found in 7 microbes, among them Saccharomyces cerevisiae, Schizosaccharomyces pombe; source RHEA
TG(10:0/10:0/12:0) => Decanoate (N-C10:0); enzyme: Triacylglycerol lipase 4; found in 7 microbes, among them Saccharomyces cerevisiae, Schizosaccharomyces pombe; source RHEA
TG(10:0/10:0/14:0) => Decanoate (N-C10:0); enzyme: Triacylglycerol lipase 4; found in 7 microbes, among them Saccharomyces cerevisiae, Schizosaccharomyces pombe; source RHEA
TG(10:0/10:0/14:1(9Z)) => Decanoate (N-C10:0); enzyme: Triacylglycerol lipase 4; found in 7 microbes, among them Saccharomyces cerevisiae, Schizosaccharomyces pombe; source RHEA
TG(10:0/10:0/16:0) => Decanoate (N-C10:0); enzyme: Triacylglycerol lipase 4; found in 7 microbes, among them Saccharomyces cerevisiae, Schizosaccharomyces pombe; source RHEA
TG(10:0/10:0/16:1(9Z)) => Decanoate (N-C10:0); enzyme: Triacylglycerol lipase 4; found in 7 microbes, among them Saccharomyces cerevisiae, Schizosaccharomyces pombe; source RHEA
TG(10:0/10:0/18:0) => Decanoate (N-C10:0); enzyme: Triacylglycerol lipase 4; found in 7 microbes, among them Saccharomyces cerevisiae, Schizosaccharomyces pombe; source RHEA
TG(10:0/10:0/18:1(9Z)) => Decanoate (N-C10:0); enzyme: Triacylglycerol lipase 4; found in 7 microbes, among them Saccharomyces cerevisiae, Schizosaccharomyces pombe; source RHEA
TG(10:0/10:0/20:0) => Decanoate (N-C10:0); enzyme: Triacylglycerol lipase 4; found in 7 microbes, among them Saccharomyces cerevisiae, Schizosaccharomyces pombe; source RHEA
TG(10:0/10:0/20:1(13Z)) => Decanoate (N-C10:0); enzyme: Triacylglycerol lipase 4; found in 7 microbes, among them Saccharomyces cerevisiae, Schizosaccharomyces pombe; source RHEA
TG(10:0/10:0/22:0) => Decanoate (N-C10:0); enzyme: Triacylglycerol lipase 4; found in 7 microbes, among them Saccharomyces cerevisiae, Schizosaccharomyces pombe; source RHEA
TG(10:0/10:0/22:1(13Z)) => Decanoate (N-C10:0); enzyme: Triacylglycerol lipase 4; found in 7 microbes, among them Saccharomyces cerevisiae, Schizosaccharomyces pombe; source RHEA
TG(10:0/10:0/23:1(9Z)) => Decanoate (N-C10:0); enzyme: Triacylglycerol lipase 4; found in 7 microbes, among them Saccharomyces cerevisiae, Schizosaccharomyces pombe; source RHEA
TG(10:0/10:0/24:0) => Decanoate (N-C10:0); enzyme: Triacylglycerol lipase 4; found in 7 microbes, among them Saccharomyces cerevisiae, Schizosaccharomyces pombe; source RHEA
TG(10:0/10:0/24:1(15Z)) => Decanoate (N-C10:0); enzyme: Triacylglycerol lipase 4; found in 7 microbes, among them Saccharomyces cerevisiae, Schizosaccharomyces pombe; source RHEA
TG(10:0/10:0/25:0) => Decanoate (N-C10:0); enzyme: Triacylglycerol lipase 4; found in 7 microbes, among them Saccharomyces cerevisiae, Schizosaccharomyces pombe; source RHEA
TG(10:0/10:0/25:1(15Z)) => Decanoate (N-C10:0); enzyme: Triacylglycerol lipase 4; found in 7 microbes, among them Saccharomyces cerevisiae, Schizosaccharomyces pombe; source RHEA
TG(10:0/10:0/26:0) => Decanoate (N-C10:0); enzyme: Triacylglycerol lipase 4; found in 7 microbes, among them Saccharomyces cerevisiae, Schizosaccharomyces pombe; source RHEA
TG(10:0/10:0/26:1(5Z)) => Decanoate (N-C10:0); enzyme: Triacylglycerol lipase 4; found in 7 microbes, among them Saccharomyces cerevisiae, Schizosaccharomyces pombe; source RHEA
TG(10:0/10:0/27:0) => Decanoate (N-C10:0); enzyme: Triacylglycerol lipase 4; found in 7 microbes, among them Saccharomyces cerevisiae, Schizosaccharomyces pombe; source RHEA
TG(10:0/10:0/28:0) => Decanoate (N-C10:0); enzyme: Triacylglycerol lipase 4; found in 7 microbes, among them Saccharomyces cerevisiae, Schizosaccharomyces pombe; source RHEA
TG(10:0/10:0/29:0) => Decanoate (N-C10:0); enzyme: Triacylglycerol lipase 4; found in 7 microbes, among them Saccharomyces cerevisiae, Schizosaccharomyces pombe; source RHEA
TG(10:0/10:0/30:0) => Decanoate (N-C10:0); enzyme: Triacylglycerol lipase 4; found in 7 microbes, among them Saccharomyces cerevisiae, Schizosaccharomyces pombe; source RHEA
TG(10:0/12:0/12:0) => 1,2-Diacyl-sn-glycerol (didodecanoyl, n-C12:0); enzyme: Triacylglycerol lipase 4; found in 7 microbes, among them Saccharomyces cerevisiae, Schizosaccharomyces pombe; source RHEA
TG(10:0/12:0/14:0) => Decanoate (N-C10:0); enzyme: Triacylglycerol lipase 4; found in 7 microbes, among them Saccharomyces cerevisiae, Schizosaccharomyces pombe; source RHEA
TG(10:0/12:0/14:1(9Z)) => Decanoate (N-C10:0); enzyme: Triacylglycerol lipase 4; found in 7 microbes, among them Saccharomyces cerevisiae, Schizosaccharomyces pombe; source RHEA
TG(10:0/12:0/16:0) => Decanoate (N-C10:0); enzyme: Triacylglycerol lipase 4; found in 7 microbes, among them Saccharomyces cerevisiae, Schizosaccharomyces pombe; source RHEA
TG(10:0/12:0/16:1(9Z)) => Decanoate (N-C10:0); enzyme: Triacylglycerol lipase 4; found in 7 microbes, among them Saccharomyces cerevisiae, Schizosaccharomyces pombe; source RHEA
TG(10:0/12:0/18:0) => Decanoate (N-C10:0); enzyme: Triacylglycerol lipase 4; found in 7 microbes, among them Saccharomyces cerevisiae, Schizosaccharomyces pombe; source RHEA
TG(10:0/12:0/18:1(9Z)) => Decanoate (N-C10:0); enzyme: Triacylglycerol lipase 4; found in 7 microbes, among them Saccharomyces cerevisiae, Schizosaccharomyces pombe; source RHEA
TG(10:0/12:0/20:0) => Decanoate (N-C10:0); enzyme: Triacylglycerol lipase 4; found in 7 microbes, among them Saccharomyces cerevisiae, Schizosaccharomyces pombe; source RHEA
TG(10:0/12:0/20:1(13Z)) => Decanoate (N-C10:0); enzyme: Triacylglycerol lipase 4; found in 7 microbes, among them Saccharomyces cerevisiae, Schizosaccharomyces pombe; source RHEA
TG(10:0/12:0/22:0) => Decanoate (N-C10:0); enzyme: Triacylglycerol lipase 4; found in 7 microbes, among them Saccharomyces cerevisiae, Schizosaccharomyces pombe; source RHEA
TG(10:0/12:0/22:1(13Z)) => Decanoate (N-C10:0); enzyme: Triacylglycerol lipase 4; found in 7 microbes, among them Saccharomyces cerevisiae, Schizosaccharomyces pombe; source RHEA
TG(10:0/12:0/23:1(9Z)) => Decanoate (N-C10:0); enzyme: Triacylglycerol lipase 4; found in 7 microbes, among them Saccharomyces cerevisiae, Schizosaccharomyces pombe; source RHEA
TG(10:0/12:0/24:0) => Decanoate (N-C10:0); enzyme: Triacylglycerol lipase 4; found in 7 microbes, among them Saccharomyces cerevisiae, Schizosaccharomyces pombe; source RHEA
TG(10:0/12:0/24:1(15Z)) => Decanoate (N-C10:0); enzyme: Triacylglycerol lipase 4; found in 7 microbes, among them Saccharomyces cerevisiae, Schizosaccharomyces pombe; source RHEA
TG(10:0/12:0/25:0) => Decanoate (N-C10:0); enzyme: Triacylglycerol lipase 4; found in 7 microbes, among them Saccharomyces cerevisiae, Schizosaccharomyces pombe; source RHEA
TG(10:0/12:0/26:0) => Decanoate (N-C10:0); enzyme: Triacylglycerol lipase 4; found in 7 microbes, among them Saccharomyces cerevisiae, Schizosaccharomyces pombe; source RHEA
TG(10:0/12:0/27:0) => Decanoate (N-C10:0); enzyme: Triacylglycerol lipase 4; found in 7 microbes, among them Saccharomyces cerevisiae, Schizosaccharomyces pombe; source RHEA
TG(10:0/12:0/28:0) => Decanoate (N-C10:0); enzyme: Triacylglycerol lipase 4; found in 7 microbes, among them Saccharomyces cerevisiae, Schizosaccharomyces pombe; source RHEA
TG(10:0/12:0/29:0) => Decanoate (N-C10:0); enzyme: Triacylglycerol lipase 4; found in 7 microbes, among them Saccharomyces cerevisiae, Schizosaccharomyces pombe; source RHEA
TG(10:0/12:0/30:0) => Decanoate (N-C10:0); enzyme: Triacylglycerol lipase 4; found in 7 microbes, among them Saccharomyces cerevisiae, Schizosaccharomyces pombe; source RHEA
TG(10:0/14:0/14:0) => 1,2-Diacyl-sn-glycerol (ditetradecanoyl, n-C14:0); enzyme: Triacylglycerol lipase 4; found in 7 microbes, among them Saccharomyces cerevisiae, Schizosaccharomyces pombe; source RHEA
TG(10:0/14:0/14:1(9Z)) => Decanoate (N-C10:0); enzyme: Triacylglycerol lipase 4; found in 7 microbes, among them Saccharomyces cerevisiae, Schizosaccharomyces pombe; source RHEA
TG(10:0/14:0/16:0) => Decanoate (N-C10:0); enzyme: Triacylglycerol lipase 4; found in 7 microbes, among them Saccharomyces cerevisiae, Schizosaccharomyces pombe; source RHEA
TG(10:0/14:0/16:1(9Z)) => Decanoate (N-C10:0); enzyme: Triacylglycerol lipase 4; found in 7 microbes, among them Saccharomyces cerevisiae, Schizosaccharomyces pombe; source RHEA
TG(10:0/14:0/18:0) => Decanoate (N-C10:0); enzyme: Triacylglycerol lipase 4; found in 7 microbes, among them Saccharomyces cerevisiae, Schizosaccharomyces pombe; source RHEA
TG(10:0/14:0/18:1(9Z)) => Decanoate (N-C10:0); enzyme: Triacylglycerol lipase 4; found in 7 microbes, among them Saccharomyces cerevisiae, Schizosaccharomyces pombe; source RHEA
TG(10:0/14:0/20:0) => Decanoate (N-C10:0); enzyme: Triacylglycerol lipase 4; found in 7 microbes, among them Saccharomyces cerevisiae, Schizosaccharomyces pombe; source RHEA
TG(10:0/14:0/20:1(13Z)) => Decanoate (N-C10:0); enzyme: Triacylglycerol lipase 4; found in 7 microbes, among them Saccharomyces cerevisiae, Schizosaccharomyces pombe; source RHEA
TG(10:0/14:0/22:0) => Decanoate (N-C10:0); enzyme: Triacylglycerol lipase 4; found in 7 microbes, among them Saccharomyces cerevisiae, Schizosaccharomyces pombe; source RHEA
TG(10:0/14:0/22:1(13Z)) => Decanoate (N-C10:0); enzyme: Triacylglycerol lipase 4; found in 7 microbes, among them Saccharomyces cerevisiae, Schizosaccharomyces pombe; source RHEA
TG(10:0/14:0/24:0) => Decanoate (N-C10:0); enzyme: Triacylglycerol lipase 4; found in 7 microbes, among them Saccharomyces cerevisiae, Schizosaccharomyces pombe; source RHEA
TG(10:0/14:0/25:0) => Decanoate (N-C10:0); enzyme: Triacylglycerol lipase 4; found in 7 microbes, among them Saccharomyces cerevisiae, Schizosaccharomyces pombe; source RHEA
TG(10:0/14:0/26:0) => Decanoate (N-C10:0); enzyme: Triacylglycerol lipase 4; found in 7 microbes, among them Saccharomyces cerevisiae, Schizosaccharomyces pombe; source RHEA
TG(10:0/14:0/27:0) => Decanoate (N-C10:0); enzyme: Triacylglycerol lipase 4; found in 7 microbes, among them Saccharomyces cerevisiae, Schizosaccharomyces pombe; source RHEA
TG(10:0/14:0/28:0) => Decanoate (N-C10:0); enzyme: Triacylglycerol lipase 4; found in 7 microbes, among them Saccharomyces cerevisiae, Schizosaccharomyces pombe; source RHEA
TG(10:0/14:0/29:0) => Decanoate (N-C10:0); enzyme: Triacylglycerol lipase 4; found in 7 microbes, among them Saccharomyces cerevisiae, Schizosaccharomyces pombe; source RHEA
TG(10:0/14:0/30:0) => Decanoate (N-C10:0); enzyme: Triacylglycerol lipase 4; found in 7 microbes, among them Saccharomyces cerevisiae, Schizosaccharomyces pombe; source RHEA
TG(10:0/14:1(9Z)/16:0) => Decanoate (N-C10:0); enzyme: Triacylglycerol lipase 4; found in 7 microbes, among them Saccharomyces cerevisiae, Schizosaccharomyces pombe; source RHEA
TG(10:0/14:1(9Z)/16:1(9Z)) => Decanoate (N-C10:0); enzyme: Triacylglycerol lipase 4; found in 7 microbes, among them Saccharomyces cerevisiae, Schizosaccharomyces pombe; source RHEA
TG(10:0/14:1(9Z)/18:0) => Decanoate (N-C10:0); enzyme: Triacylglycerol lipase 4; found in 7 microbes, among them Saccharomyces cerevisiae, Schizosaccharomyces pombe; source RHEA
TG(10:0/14:1(9Z)/18:1(9Z)) => Decanoate (N-C10:0); enzyme: Triacylglycerol lipase 4; found in 7 microbes, among them Saccharomyces cerevisiae, Schizosaccharomyces pombe; source RHEA
TG(10:0/14:1(9Z)/20:0) => Decanoate (N-C10:0); enzyme: Triacylglycerol lipase 4; found in 7 microbes, among them Saccharomyces cerevisiae, Schizosaccharomyces pombe; source RHEA
TG(10:0/14:1(9Z)/20:1(13Z)) => Decanoate (N-C10:0); enzyme: Triacylglycerol lipase 4; found in 7 microbes, among them Saccharomyces cerevisiae, Schizosaccharomyces pombe; source RHEA
TG(10:0/14:1(9Z)/22:0) => Decanoate (N-C10:0); enzyme: Triacylglycerol lipase 4; found in 7 microbes, among them Saccharomyces cerevisiae, Schizosaccharomyces pombe; source RHEA
TG(10:0/14:1(9Z)/22:1(13Z)) => Decanoate (N-C10:0); enzyme: Triacylglycerol lipase 4; found in 7 microbes, among them Saccharomyces cerevisiae, Schizosaccharomyces pombe; source RHEA
TG(10:0/15:0/15:0) => Decanoate (N-C10:0); enzyme: Triacylglycerol lipase 4; found in 7 microbes, among them Saccharomyces cerevisiae, Schizosaccharomyces pombe; source RHEA
TG(10:0/15:0/15:1(9Z)) => Decanoate (N-C10:0); enzyme: Triacylglycerol lipase 4; found in 7 microbes, among them Saccharomyces cerevisiae, Schizosaccharomyces pombe; source RHEA
TG(10:0/15:0/18:0) => Decanoate (N-C10:0); enzyme: Triacylglycerol lipase 4; found in 7 microbes, among them Saccharomyces cerevisiae, Schizosaccharomyces pombe; source RHEA
TG(10:0/15:0/18:1(9Z)) => Decanoate (N-C10:0); enzyme: Triacylglycerol lipase 4; found in 7 microbes, among them Saccharomyces cerevisiae, Schizosaccharomyces pombe; source RHEA
TG(10:0/15:0/20:0) => Decanoate (N-C10:0); enzyme: Triacylglycerol lipase 4; found in 7 microbes, among them Saccharomyces cerevisiae, Schizosaccharomyces pombe; source RHEA
TG(10:0/15:0/20:1(13Z)) => Decanoate (N-C10:0); enzyme: Triacylglycerol lipase 4; found in 7 microbes, among them Saccharomyces cerevisiae, Schizosaccharomyces pombe; source RHEA
TG(10:0/15:0/22:0) => Decanoate (N-C10:0); enzyme: Triacylglycerol lipase 4; found in 7 microbes, among them Saccharomyces cerevisiae, Schizosaccharomyces pombe; source RHEA
TG(10:0/15:0/24:0) => Decanoate (N-C10:0); enzyme: Triacylglycerol lipase 4; found in 7 microbes, among them Saccharomyces cerevisiae, Schizosaccharomyces pombe; source RHEA
TG(10:0/15:0/25:0) => Decanoate (N-C10:0); enzyme: Triacylglycerol lipase 4; found in 7 microbes, among them Saccharomyces cerevisiae, Schizosaccharomyces pombe; source RHEA
TG(10:0/15:0/26:0) => Decanoate (N-C10:0); enzyme: Triacylglycerol lipase 4; found in 7 microbes, among them Saccharomyces cerevisiae, Schizosaccharomyces pombe; source RHEA
TG(10:0/15:0/27:0) => Decanoate (N-C10:0); enzyme: Triacylglycerol lipase 4; found in 7 microbes, among them Saccharomyces cerevisiae, Schizosaccharomyces pombe; source RHEA
TG(10:0/15:0/28:0) => Decanoate (N-C10:0); enzyme: Triacylglycerol lipase 4; found in 7 microbes, among them Saccharomyces cerevisiae, Schizosaccharomyces pombe; source RHEA